Automatic matches of the figure's words to Homo sapiens gene names (unchecked): SMO, PTCH1, SUFU, GLI2, GLI3

Caption: Proposed working model of ZZR on the Hedgehog signaling pathway-mediated MDR in colorectal cancer cells.
Paper: Zhi Zhen Fang formula reverses Hedgehog pathway mediated multidrug resistance in colorectal cancer. Hua Sui, et al. Oncol Rep. 2017 Oct;38(4):2087-2095. PMC5652964, F6
Pathway figure: Proposed working model of ZZR on the Hedgehog signaling pathway-mediated MDR in colorectal cancer cells
